FLAD1 (FAD1 flavin adenine dinucleotide synthetase homolog (S. cerevisiae))
Signalling relations curated in SPIKE. Organism: Homo sapiens.

Interacts with: PRTFDC1 (Y2H) [PMID 16189514, 17145710]; FLAD1 (Y2H) [PMID 16189514]; FLAD1 (Y2H) [PMID 16189514]; NAA10 (Y2H) [PMID 16189514]; TRIM23 (Y2H) [PMID 16189514, 17145710]